Module: Ethylene biosynthesis, methionine => ethylene
KEGG module M00368
Class: Pathway modules > Amino acid metabolism > Cysteine and methionine metabolism

## Reaction steps
1) L-Methionine => S-Adenosyl-L-methionine. Orthophosphate + Diphosphate + S-Adenosyl-L-methionine <=> ATP + L-Methionine + H2O (R00177, EC 2.5.1.6); catalysed by S-adenosylmethionine synthetase (metK, MAT, K00789). Genes: human MAT2B, MAT1A, MAT2A; budding yeast SAM2, SAM1; Arabidopsis SAM1, MAT3, MTO3, SAM-2; E. coli metK.
2) S-Adenosyl-L-methionine => 1-Aminocyclopropane-1-carboxylate. S-Adenosyl-L-methionine <=> 1-Aminocyclopropane-1-carboxylate + 5'-Methylthioadenosine (R00179, EC 4.4.1.14); catalysed by 1-aminocyclopropane-1-carboxylate synthase (ACS, K01762), 1-aminocyclopropane-1-carboxylate synthase 1/2/6 (ACS1_2_6, K20772). Genes: Arabidopsis ACS4, ACS9, ACS11, ACS7, ACS8, ACS5, ACS2, ACS1, ACS6.
3) 1-Aminocyclopropane-1-carboxylate => Ethylene. 1-Aminocyclopropane-1-carboxylate + Ascorbate + Oxygen <=> Ethylene + Cyanide ion + Dehydroascorbate + CO2 + 2 H2O (R07214, EC 1.14.17.4); catalysed by aminocyclopropanecarboxylate oxidase (K05933). Genes: Arabidopsis EFE, AT1G12010, ACO2, AT1G77330, ACO1.

## Required orthologs, block by block
1) S-adenosylmethionine synthetase (metK, MAT, K00789)
2) 1-aminocyclopropane-1-carboxylate synthase (ACS, K01762) or 1-aminocyclopropane-1-carboxylate synthase 1/2/6 (ACS1_2_6, K20772)
3) aminocyclopropanecarboxylate oxidase (K05933)

## Logical definition
K00789 (K01762,K20772) K05933

## Organisms with the complete set
  166 genomes: Plants 166
  Including Arabidopsis thaliana (thale cress)

## Pathways
  Cysteine and methionine metabolism (map00270)
  Metabolic pathways (map01100)
  Biosynthesis of secondary metabolites (map01110)
